# BusR regulon

Organism: Leuconostoc mesenteroides subsp. mesenteroides ATCC 8293
Source: RegPrecise 3
Regulator type: Transcription factor
Regulation mode: repressor
Size: 3 genes in 2 operons
Method: comparative genomics reconstruction; positions are relative to the first gene's start codon

Regulated operons:
Operon busR
  Site: AGTGACAACCTATACTTTATAACAAGTTGTCTCT at -103 (score 7.7)
  busR (LEUM_0356): Betaine utilization transcriptional regulator BusR, GntR family
Operon busA-busB
  Site: AGAGACAACTTGTTATAAAGTATAGGTTGTCACT at -146 (score 7.7)
  busA (LEUM_0357): Glycine betaine ABC transporter, ATP-binding protein
  busB (LEUM_0358): Glycine betaine ABC transporter, substrate binding and permease protein

Biological process: Betaine utilization
Effector: Betaine
Regulator family: GntR/Others
Regulator locus tag: LEUM_0356
Regulog: BusR - Lactobacillaceae
